Events in order:
1. Molecular initiating event: Agonism, Retinoic acid receptor [molecular level]
2. Key event: Cerebellar gene expression. Altered [molecular level]
3. Key event: Cerebellar neuronal differentiation. Decreased [organ level]
4. Key event: Cerebellar hypoplasia [tissue level]
5. Adverse outcome: Locomotor function. Impaired [population level]

Name: Retinoic acid receptor agonism during cerebellar development leading to impaired locomotor function
Adverse outcome pathway 532, AOP-Wiki. Short name: RAR agonism during neurodevelopment leading to impaired locomotor function